Reaction: ADP + DNA + H2O <-> Phosphate + AMP + DNA + DNA (SABIO-RK)

Micrococcus luteus: type I site-specific deoxyribonuclease (EC 3.1.21.3). Source: Kinetic Studies of DNA Cleavage Reactions Catalyzed by an ATP-Dependent Deoxyribonuclease on a 27-MHz Quartz-Crystal Microbalance (PMID 15709738).
  - H2O + ADP + DNA => DNA + Phosphate + AMP + DNA; pH 7.9, 30 °C; kcat 2100 ± 400 s^-1, Km(ADP) 0.00015 ± 1e-05 M